Unc5b (MGI:MGI:894703)
GO-CAM causal activity model. Organism: Mus musculus.

Annotated activities:
- Unc5b acts causally upstream of or within anterior/posterior axon guidance (occurs in dorsal thalamus) [mutant phenotype: PMID 18479186]
- Unc5b acts causally upstream of or within anterior/posterior axon guidance (occurs in telencephalon) [mutant phenotype: PMID 18479186]
- Unc5b acts causally upstream of or within axon guidance [sequence orthology: PMID 7903102]
- Unc5b has protein binding; input Flrt3 [physical interaction: PMID 21673655]